Curated chemical-gene interactions, Comparative Toxicogenomics Database
Organism: Cherax destructor

Effects on cell and tissue processes:
- [the compound results in increased negative regulation of hydrolase activity] which results in decreased cholinesterase activity, in Nervous System (PMID 28554137)
- [[the compound results in increased negative regulation of hydrolase activity] which results in decreased cholinesterase activity] which results in decreased hydrolysis of Acetylthiocholine, in Nervous System (PMID 28554137)
- [[the compound results in increased negative regulation of hydrolase activity] which results in decreased cholinesterase activity] which results in decreased hydrolysis of Butyrylthiocholine, in Nervous System (PMID 28554137)
- [the compound results in increased negative regulation of transferase activity] which results in decreased glutathione transferase activity, in Hepatopancreas (PMID 28554137)
- the compound results in increased negative regulation of hydrolase activity, in Nervous System (PMID 28554137)
- the compound results in increased negative regulation of P-type sodium:potassium-exchanging transporter activity, in Gills (PMID 28554137)
- the compound results in increased negative regulation of transferase activity, in Hepatopancreas (PMID 28554137)

Compound: Methomyl (MeSH D008724)
